MNXR186229: yeast ribonuclease

Reaction: RNA-Holder + H2O = 3-Phosphomonucleotides
Not balanced or not checked.
Compounds:
- RNA-Holder (MNXM681160; seedM:cpd28041), C10H14O16P3*4, charge -3, SMILES [*]OP(=O)([O-])OC[C@H]1O[C@@H]([*])[C@H](O)[C@@H]1OP(=O)([O-])OC[C@H]1O[C@@H]([*])[C@H](O)[C@@H]1OP(=O)([O-])O[*]
- H2O (WATER; mnx:WATER), H2O, charge 0, SMILES [H]O[H]
- 3-Phosphomonucleotides (MNXM726507; seedM:cpd22053), C5H8O7P*, charge -2, SMILES [*][C@@H]1O[C@H](CO)[C@@H](OP(=O)([O-])[O-])[C@H]1O
EC numbers: 3.1.14.1 (yeast ribonuclease)

The same reaction in each source database:
- ModelSEED rxn45309: H2O + RNA-Holder = 3-Phosphomonucleotides
